Therapeutic potential of 5-aminolevulinic acid in metabolic disorders: Current insights and future directions
Therapeutic potential of 5-aminolevulinic acid in metabolic disorders: Current insights and future directions. Olexandr Kuryata, et al. iScience. 2024 Dec 20;27(12). PMC11667047, F1

Biosynthetic reaction of the 5-ALA and its downstream pathwaysThe figure is divided into three parts: central carbon metabolic pathway—TCA cycle (pink), 5-ALA synthetic pathway (blue), cytoplasmic and mitochondrial sections of downstream pathways (yellow and gray, respectively), and heme downstream metabolic pathway (orange). The green line indicates positive regulation, the red line indicates inhibition. Abbreviations: ABCB6, ATP-binding cassette subfamily B member 6; ABCB10, ATP-binding cassette subfamily B member 10; 5-ALA, 5-aminolevulinic acid; ALAD, 5-aminolevulinic acid dehydratase; ALAS, 5-aminolevulinic acid synthase; BVR, biliverdin reductase; CoA-SH, coenzyme A; Copro-P, coproporphyrinogen; CPO, coproporphyrinogen oxidase; CPR, cytochrome P450 reductase; ER, endoplasmaic reticulum; FECH, ferrochelatase; FLVCR1b, feline leukemia virus subgroup C cellular receptor 1b; HMB, hydroxymethylbiline; HO-1, heme oxygenase-1; HO-2, heme oxygenase-2; NADP, nicotinamide adenine dinucleotide phosphate; PBG, porphobilinogen; PBGD, porphobilinogen deaminase; PEPT1, peptide transporter 1; PEPT2, peptide transporter 2; PPO, protoporphyrinogen oxidase; Proto-P, protoporphyrinogen; SLC25A38, solute carrier family 25 member 38; TCA, tricarboxylic acid; UROD, uroporphyrinogen decarboxylase; Uro-P, uroporphyrinogen; UROS, uroporphyrinogen III synthase

Text mining of the figure suggests these Homo sapiens genes: ABCB10, SLC25A38, ALAD, UROS, ABCB6, FECH, CPO, UROD
